EPB41: pathway-derived functional interactions
Reactome functional interaction network. Organism: Homo sapiens.

- EPB41 is acted on by [expression control] RAD21.
- EPB41 is functionally linked, without direction, to [same complex, shared input] CASK, NLGN1, NLGN2, NLGN3, NLGN4X, NLGN4Y, NRXN1, NRXN2, NRXN3, SDC2.